RHEA:53056: 4-demethylwyosine(37) in tRNA(Phe) + S-adenosyl-L-methionine = isowyosine(37) in tRNA(Phe) + S-adenosyl-L-homocysteine + H(+)

Left side:
- 4-demethylwyosine(37) in tRNA(Phe): GENERIC:10164; reactive part 4-demethylwyosine residue (CHEBI:64315, position 37)
- S-adenosyl-L-methionine [S-adenosyl-L-methionine zwitterion]: CHEBI:59789; formula C15H23N6O5S, charge 1; SMILES C[S+](CC[C@H]([NH3+])C(=O)[O-])C[C@H]1O[C@@H](n2cnc3c(N)ncnc32)[C@H](O)[C@@H]1O
Right side:
- isowyosine(37) in tRNA(Phe): GENERIC:13445; reactive part isowyosine 5'-monophosphate residue (CHEBI:136979)
- S-adenosyl-L-homocysteine [S-adenosyl-L-homocysteine zwitterion]: CHEBI:57856; formula C14H20N6O5S, charge 0; SMILES Nc1ncnc2c1ncn2[C@@H]1O[C@H](CSCC[C@H]([NH3+])C(=O)[O-])[C@@H](O)[C@H]1O
- H(+) [hydron]: CHEBI:15378; formula H, charge 1; SMILES [H+]
Reaction SMILES (left to right): *O[C@H]1[C@@H](O)[C@H](N2/C=N\C3=C2N=C2NC(C)=CN2C3=O)O[C@@H]1COP(*)(=O)[O-].C[S+](CC[C@H]([NH3+])C(=O)[O-])C[C@H]1O[C@@H](N2C=NC3=C2N=CN=C3N)[C@H](O)[C@@H]1O>>*O[C@H]1[C@@H](O)[C@H](N2C=NC3=C2N/C2=N/C(C)=C(/C)N2C3=O)O[C@@H]1COP(*)(=O)[O-].NC1=NC=NC2=C1N=CN2[C@@H]1O[C@H](CSCC[C@H]([NH3+])C(=O)[O-])[C@@H](O)[C@H]1O.[H+]
Status: approved, chemically balanced.
Cross-references: MetaCyc RXN-14526

Enzymes curated in Swiss-Prot (3 proteins, 3 organisms):
- Nanoarchaeum equitans (strain Kin4-M): taw22, tRNA (guanine(37)-N(1))/4-demethylwyosine(37)-methyltransferase Taw22 (Q74NE4; experimental; PMID:27852927)
- Pyrococcus abyssi (strain GE5 / Orsay): taw22, tRNA (guanine(37)-N(1))/4-demethylwyosine(37)-methyltransferase Taw22 (Q9V2G1; experimental; PMID:27852927, PMID:20382657)
- Saccharolobus solfataricus (strain ATCC 35092 / DSM 1617 / JCM 11322 / P2) (Sulfolobus solfataricus): taw21, tRNA 4-demethylwyosine(37)-methyltransferase Taw21 (Q97W08; experimental; PMID:27852927)

Literature: PMID:20382657, PMID:27852927
